# 4-Hydroxyphenylacetyl-CoA
KEGG compound C05338

Properties
  Formula: C29H42N7O18P3S
  Exact mass: 901.1520
  Mol weight: 901.67

Reactions
  ATP + 4-Hydroxyphenylacetate + CoA <=> AMP + Diphosphate + 4-Hydroxyphenylacetyl-CoA (R02699, EC 6.2.1.-)
  L-Glutamate + 4-Hydroxyphenylacetyl-CoA <=> CoA + 4-Hydroxyphenylacetylglutamic acid (R04776, EC 2.3.1.14)
  4-Hydroxyphenylacetyl-CoA + Glycine <=> p-Hydroxyphenylacetylglycine + CoA (R04777, EC 2.3.1.-)

Pathways
  Tyrosine metabolism (map00350)

Cross-references
  PubChem: 7716
  ChEBI: 185055 28773
  J-GLOBAL: J2.755.553E
